ONO 3708
Rattus norvegicus, Comparative Toxicogenomics Database, MeSH C049855

ONO 3708 results in decreased activity of protein:
- Tbxa2r (PMID 10888248)

Interactions in context:
- ONO 3708 binds to and results in decreased activity of TBXA2R protein (PMID 11444916)
